microcystin-LF
Rattus norvegicus, Comparative Toxicogenomics Database, MeSH C524165

Microcystin-LF results in increased degradation of protein:
- Gfap (PMID 27864109)

Effects on cell and tissue processes:
- microcystin-LF results in increased actin filament fragmentation, in Cerebral Cortex, Astrocytes (PMID 27864109)
- microcystin-LF results in increased apoptotic process, in Cerebral Cortex, Astrocytes (PMID 27864109)
- microcystin-LF results in decreased cell population proliferation, in Cerebral Cortex, Astrocytes (PMID 27864109)
- microcystin-LF results in decreased cytoskeleton organization, in Cerebral Cortex, Astrocytes (PMID 27864109)
